Enzyme class EC 1.1.9.-: Oxidoreductases > Acting on the CH-OH group of donors > With a copper protein as acceptor

Members:

- EC 1.1.9.1: alcohol dehydrogenase (azurin). 2 oxidized [azurin] + a primary alcohol = 2 reduced [azurin] + an aldehyde + 2 H(+)
